Betaine
Homo sapiens, Comparative Toxicogenomics Database, MeSH D001622

Betaine results in increased secretion of protein:
- F8, F9 (PMID 22973456)

Betaine analog binds to protein:
- BCL2 (PMID 25765238)

Betaine results in increased secretion of protein mutant form:
- F8 (PMID 22973456)

Betaine results in decreased stability of protein:
- MARCHF6 (PMID 30545937)

Interactions in context:
- BHMT protein results in increased metabolism of Betaine (PMID 18230605)
- Betaine inhibits the reaction [Ethanol results in increased expression of BRF1 mRNA] (PMID 32418914)
- Betaine inhibits the reaction [Ethanol results in increased expression of BRF1 protein] (PMID 32418914)
- Betaine promotes the reaction [Ethanol results in increased expression of CYP2E1] (PMID 21352821)
- Betaine affects the localization of and results in increased secretion of F8 protein (PMID 22973456)
- Betaine affects the localization of and results in increased secretion of F8 protein mutant form (PMID 22973456)
- Cholesterol inhibits the reaction [Betaine results in decreased stability of MARCHF6 protein] (PMID 30545937)
- Betaine inhibits the reaction [SLC22A5 protein results in increased uptake of Carnitine] (PMID 16928358)

Effects on cell and tissue processes:
- [Ribavirin affects amine metabolic process] which results in increased abundance of Betaine, in Lung, Cell Line, Tumor (PMID 36529159)
- [Uranium affects amine metabolic process] which results in decreased secretion of Betaine, in Kidney Tubules, Proximal, Epithelial Cells, Cell Line (PMID 35525329)
- [shuanghuang shengbai affects amino-acid betaine metabolic process] which affects the abundance of Betaine, in Lung, Cell Line, Tumor, Serum (PMID 36933457)
- Betaine analog results in increased apoptotic process, in Lung, Cell Line, Tumor (PMID 25765238)
- Betaine analog results in increased apoptotic process, in Breast, Cell Line, Tumor (PMID 25765238)
- Betaine analog results in decreased cell population proliferation, in Lung, Cell Line, Tumor (PMID 25765238)
- Betaine analog results in decreased cell population proliferation, in Breast, Cell Line, Tumor (PMID 25765238)
- Betaine inhibits the reaction [Ethanol results in increased cell population proliferation], in MCF-7 Cells (PMID 32418914)
- Betaine results in decreased cell population proliferation, in MCF-7 Cells (PMID 32418914)
- [aristolochic acid I affects cellular metabolic process] which results in increased abundance of Betaine, in Kidney, Cell Line (PMID 33212167)
- Betaine inhibits the reaction [Ethanol results in increased cellular metabolic process], in MCF-7 Cells (PMID 32418914)
- Betaine results in decreased cellular metabolic process, in MCF-7 Cells (PMID 32418914)
- [[Polystyrenes results in increased abundance of Microplastics] which affects metabolic process] which results in decreased abundance of Betaine, in Liver, Epithelial Cells, Cell Line, Transformed (PMID 38065500)
- Betaine analog results in increased negative regulation of mitotic cell cycle, in Lung, Cell Line, Tumor (PMID 25765238)
- Betaine analog results in increased negative regulation of mitotic cell cycle, in Breast, Cell Line, Tumor (PMID 25765238)
- [Zoledronic Acid results in decreased regulation of fatty acid metabolic process] which results in decreased abundance of Betaine, in Kidney Tubules, Proximal, Epithelial Cells, Cell Line (PMID 28871336)
- [perfluorooctanoic acid affects response to oxidative stress] which results in decreased abundance of Betaine, in Neurons, Cell Line, Tumor (PMID 34029635)
- Betaine inhibits the reaction [Ethanol results in increased transcription by RNA polymerase III], in MCF-7 Cells (PMID 32418914)
